Fbf1 (MGI:MGI:1922033)
GO-CAM causal activity model. Organism: Mus musculus.

Annotated activities:
- Fbf1 acts causally upstream of or within cilium assembly [sequence orthology: GO_REF:0000008]
- Fbf1 has protein binding; input Rfx4 [physical interaction: PMID 18218630]
Other statements:
- Fbf1 (located in centriole) [direct assay: PMID 24469809]
- Fbf1 (part of ciliary transition fiber) [sequence orthology: GO_REF:0000008]